Candidate Homo sapiens genes, from OCR of the figure and alias matching: GSK3B, APC, SP5
Candidate Mus musculus genes, from OCR of the figure and alias matching: Gsk3b, Apc, Axin2, Sp5

Caption: The (β–catenin mediated) Wnt signaling pathway. In the absence of a Wnt ligand, a destruction complex phosphorylates β–catenin and targets it for ubiquitination and degradation. The transcription factor TCF is bound to Wnt target genes and acts as a co-repressor with Groucho. When a Wnt ligand is present, it binds a Frizzled receptor and LRP co-receptor which causes the destruction complex to associate away from β–catenin, which builds up in the cytoplasm and translocates to the nucleus to act as a transcriptional co-activator with TCF to initiate transcription of Wnt target genes such as Axin2, Dkk, and Sp5.
Paper: The role of Wnt signaling in hematopoietic stem cell development. Jenna Richter, et al. Crit Rev Biochem Mol Biol. 2017 Aug;52(4):414-424. PMC6104630, F2
Pathway figure: (B–catenin mediated) Wnt signaling pathway
